Organism: Schizosaccharomyces pombe
Source: Gene Ontology annotations (PomBase)

Targets (1):
- pcn1 (SPBC16D10.09), DNA polymerase delta processivity factor: target of deubiquitinase activity, direct assay, PMID 27151298

Protein: ubp16
Regulator gene: SPCC1682.12c, ubiquitin hydrolase Ubp16
